# 50S ribosomal protein L31 (rpmE, PA5049)

Organism: Pseudomonas aeruginosa PAO1
Location: Cytoplasmic
General function: translation
Specific function: 5S rRNA binding, structural constituent of ribosome

## Gene Ontology
Component: intracellular; ribosome
Function: 5S rRNA binding; structural constituent of ribosome
Process: translation